MC3R (Homo sapiens): relations recorded in Comparative Toxicogenomics Database

MC3R is affected by 1H-indole; benzo[a]pyrene [PMID 27901495]; folic acid [PMID 21867686, 25629700]; naphthalene; propanal [PMID 26079696]; sodium arsenite [PMID 29301061].